Equation: D-xylono-1,5-lactone + H2O = D-xylonate + H(+)
Left side:
- D-xylono-1,5-lactone: CHEBI:15867; formula C5H8O5, charge 0; SMILES O=C1OC[C@@H](O)[C@H](O)[C@H]1O
- H2O [water]: CHEBI:15377; formula H2O, charge 0; SMILES O
Right side:
- D-xylonate: CHEBI:17746; formula C5H9O6, charge -1; SMILES O=C([O-])[C@H](O)[C@@H](O)[C@H](O)CO
- H(+) [hydron]: CHEBI:15378; formula H, charge 1; SMILES [H+]
Reaction SMILES (left to right): O=C1OC[C@@H](O)[C@H](O)[C@H]1O.[H]O[H]>>O=C([O-])[C@H](O)[C@@H](O)[C@H](O)CO.[H+]
Status: approved, chemically balanced.

Enzymes curated in Swiss-Prot (1 proteins, 1 organisms):
- Caulobacter vibrioides (strain ATCC 19089 / CIP 103742 / CB 15) (Caulobacter crescentus): xylC (Q9A9Z1; physiological direction left-to-right; experimental; PMID:25073011, PMID:34633186, PMID:22709678)

Literature: PMID:11179980, PMID:22709678, PMID:25073011

Enzyme classification: EC 3.1.1.110, xylono-1,5-lactonase
Cross-references: MetaCyc RXN-12246; KEGG R02427
Comment: This reaction can occur spontaneously.
Rhea entry RHEA:59328.
